MNXR204654: reaction in the MetaNetX namespace

Reaction: dextrorphan (MNXM1371598) [side 1] = dextrorphan (MNXM1371598) [side 2]
Mass and charge balanced. Transport between compartments.
Compounds:
- dextrorphan (MNXM1371598; chebi:29133), C17H23NO, charge 0, SMILES CN1CC[C@@]23CCCC[C@@H]2[C@@H]1CC1=CC=C(O)C=C13

The same reaction in each source database:
- VMH DXOte: Dextrorphan [cytosol] => Dextrorphan [extracellular]
- VMH DXOtepp: Dextrorphan [cytosol] => Dextrorphan [periplasm]
- VMH DXOtex: Dextrorphan [extracellular] => Dextrorphan [periplasm]
